Pathway: biotin biosynthesis
Organism: Brucella suis biovar 1 (strain 1330)

Class: Cofactor biosynthesis

Sub-pathway: biotin from 7,8-diaminononanoate
Step 1 of 2: ATP-dependent dethiobiotin synthetase BioD, gene bioD (BRA0490), UniProt Q8FWG5, EC 6.3.3.3
  (7R,8S)-7,8-diammoniononanoate + CO2 + ATP = (4R,5S)-dethiobiotin + ADP + phosphate + 3 H(+) [RHEA:15805]
  Cofactors: Mg(2+)
  Location: Cytoplasm
  Evidence for the pathway: by sequence model
Step 2 of 2: Biotin synthase, gene bioB (BRA0492), UniProt Q8FWG3, EC 2.8.1.6
  (4R,5S)-dethiobiotin + (sulfur carrier)-SH + 2 reduced [2Fe-2S]-[ferredoxin] + 2 S-adenosyl-L-methionine = (sulfur carrier)-H + biotin + 2 5'-deoxyadenosine + 2 L-methionine + 2 oxidized [2Fe-2S]-[ferredoxin] [RHEA:22060]
  Cofactors: [4Fe-4S] cluster, [2Fe-2S] cluster
  Function: Catalyzes the conversion of dethiobiotin (DTB) to biotin by the insertion of a sulfur atom into dethiobiotin via a radical-based mechanism.
  Evidence for the pathway: by sequence model
